Reaction: 2,3-dimethyl-6-phytylbenzene-1,4-diol (MNXM4266) + NADP(+) (MNXM5) = beta-tocopherol (MNXM4488) + NADPH (MNXM738702)
Not balanced or not checked.

The same reaction in each source database:
- ModelSEED: NADPH + beta-Tocopherol = NADP + H+ + 2,3-Dimethyl-5-phytylquinol

Names: quinone reductase; DT-diaphorase; NAD(P)H dehydrogenase; NAD(P)H dehydrogenase (quinone); NAD(P)H menadione reductase; NAD(P)H-quinone dehydrogenase; NAD(P)H-quinone oxidoreductase; NAD(P)H2 dehydrogenase (quinone); NAD(P)H: (quinone-acceptor)oxidoreductase; NAD(P)H: menadione oxidoreductase; NAD(P)H:(quinone-acceptor) oxidoreductase; NAD(P)H:quinone oxidoreductase; NADH-menadione reductase; NQO1; NQOR-RXN.c.metaexp.BETA-TOCOPHEROL_DMPBQ_NADP_NADPH; QR1; dehydrogenase, reduced nicotinamide adenine dinucleotide (phosphate, quinone); diaphorase; flavoprotein NAD(P)H-quinone reductase; menadione oxidoreductase; menadione reductase; naphthoquinone reductase; p-benzoquinone reductase; phylloquinone reductase; reduced NAD(P)H dehydrogenase; reduced nicotinamide-adenine dinucleotide (phosphate) dehydrogenase; viologen accepting pyridine nucleotide oxidoreductase; vitamin K reductase; vitamin-K reductase; NQOR-RXN.d.metaexp.BETA-TOCOPHEROL_DMPBQ_NADP_NADPH
EC numbers: 1.6.5.2 (NAD(P)H dehydrogenase (quinone))
Source identifiers: ModelSEED rxn36786, ModelSEED rxn36860
MetaNetX MNXR182026
